Reactions with no subsystem in Pseudomonas putida KT2440 (part 1 of 2)
Subsystem of OptFlux repository model PpuMBEL1071, a genome-scale metabolic model of Pseudomonas putida KT2440. It holds 1070 reactions.

reaction | equation | compartment | EC | gene rule | PMID
R1062 | H2O + a_4OMC => a_4C4H2OADIP | cell | - | - | -
R1063 | a_4C4H2OADIP => PYR + OA | cell | - | - | -
TCA_mdh | NAD + MAL <=> NADH + OA | cell | - | - | -
R0145 | OA + PPCOA => COA + MCIT | cell | - | - | -
R0146 | MCIT => MACO | cell | - | - | -
R1013 | MACO <=> MICIT | cell | - | - | -
R0147 | MICIT <=> SUCC + PYR | cell | - | - | -
R0461 | ALA + METHMASAL <=> PYR + AMBUT | cell | - | - | -
R0462 | AKG + AMBUT <=> GLU + METHMASAL | cell | - | - | -
R0475 | SAOPIM + GLU <=> SDAPIM + AKG | cell | - | - | -
R0198 | GLN + NADPH + AKG => 2 GLU + NADP | cell | - | - | -
R1095 | AKG + AVAL <=> GLRSAH + GLU | cell | - | - | -
R1096 | GLRSAH + NAD => GLR + NADH | cell | - | - | -
R1097 | GLR + ATP + COA => GCOA + ADP + PI | cell | - | - | -
R0481 | GDHLA + COA <=> GCOA | cell | - | - | -
R1023 | GCOA + FAD => FADH2 + CO2 + G1COA | cell | - | - | -
R0163 | G1COA <=> HGCOA | cell | - | - | -
R1024 | G1COA => CTCOA + CO2 | cell | - | - | -
R0482 | CTCOA => SHBCOA | cell | - | - | -
R0157 | SHBCOA <=> RHBCOA | cell | - | - | -
R0156 | RHBCOA => PHB | cell | - | - | -
PHB_BSynth | RHBHACOA <=> PHB + COA | cell | - | - | -
R1026 | RHBCOA + NADP => NADPH + AACCOA | cell | - | - | -
R0161 | SHBCOA + NADP <=> NADPH + AACCOA | cell | - | - | -
R0162 | AAC + SUCCOA <=> SUCC + AACCOA | cell | - | - | -
R0134 | 2 ACCOA <=> COA + AACCOA | cell | - | - | -
TCA_sucDC | ADP + PI + SUCCOA <=> SUCC + ATP + COA | cell | - | - | -
TCA_sdhBA | SUCC + Q => QH2 + FUM | cell | - | - | -
R0251 | SAICAR <=> FUM + AICAR | cell | - | - | -
R0252 | FTHF + AICAR => THF + PRFICA | cell | - | - | -
R0253 | PRFICA <=> IMP | cell | - | - | -
R0256 | IMP + NAD => NADH + XMP | cell | - | - | -
R0257 | GLN + XMP + ATP => GMP + PPi + GLU + AMP | cell | - | - | -
R1078 | ALA + AKG <=> PYR + GLU | cell | - | - | -
R0621 | DGLU <=> GLU | cell | - | - | -
R0620 | CYALA + GLU => rGLUAPP + CO2 | cell | - | - | -
R0619 | CYALA + GLU => rGLUCYA | cell | - | - | -
R0428 | OIVAL + GLU <=> VAL + AKG | cell | - | - | -
R1098 | DLYS + AKG => DALA + AMOHEX | cell | - | - | -
R1099 | AMOHEX <=> PIPD2CAR | cell | - | - | -
R1100 | NADPH + PIPD2CAR <=> PIPC + NADP | cell | - | - | -
R1101 | PIPC + O2 => H2O2 + PIPD6CAR | cell | - | - | -
R1102 | PIPD6CAR <=> AMADIPSAH | cell | - | - | -
R1103 | NAD + AMADIPSAH => NADH + AMADIP | cell | - | - | -
R1104 | AKG + AMADIP <=> OAP + GLU | cell | - | - | -
R0420 | CYST + AKG <=> SFPYR + GLU | cell | - | - | -
R0434 | GLU + a_3MOP <=> ILE + AKG | cell | - | - | -
R0421 | SFALA + AKG => GLU + SFIPYR | cell | - | - | -
R0442 | a_4MOP + GLU <=> LEU + AKG | cell | - | - | -
TCA_kgdAB | NAD + COA + AKG => SUCCOA + NADH + CO2 | cell | - | - | -
R1031 | OADIP + SUCCOA => OADIPCOA + SUCC | cell | - | - | -
R1032 | OADIPCOA + COA => ACCOA + SUCCOA | cell | - | - | -
R0484 | LYS + ACCOA <=> N6AL + COA | cell | - | - | -
PYR_pta | ACETYLP + COA <=> PI + ACCOA | cell | - | - | -
R0437 | OIVAL + ACCOA => IPPMAL + COA | cell | - | - | -
R0438 | IPPMAL <=> a_2IPM | cell | - | - | -
R0439 | a_2IPM <=> a_3IPM | cell | - | - | -
R0440 | a_3IPM + NAD <=> OICAP + NADH | cell | - | - | -
R0441 | OICAP => a_4MOP + CO2 | cell | - | - | -
R0448 | a_4MOP => CO2 + SMBDH | cell | - | - | -
R0449 | COA + SMBDH => IVCOA | cell | - | - | -
R0450 | IVCOA + FAD => FADH2 + MCTCOA | cell | - | - | -
R0451 | IVCOA + FAD <=> FADH2 + MCTCOA | cell | - | - | -
R0452 | HIVCOA <=> MCTCOA | cell | - | - | -
ADD2 | MCTCOA + CO2 + ATP => ADP + PI + MGLUCOA | cell | - | - | -
ADD3 | MGLUCOA => H3MCOA | cell | - | - | -
R0164 | H3MCOA => ACCOA + AAC | cell | - | - | -
R0154 | NAD + HBUT <=> AAC + NADH | cell | - | - | -
R0642 | DTDP4ADDG + ACCOA => DTDP4AADDG + COA | cell | - | - | -
R0643 | DTDP4AADDG + UNAGAMU => UNAGAMUF + DTDP | cell | - | - | -
m11 | DTMP + ATP <=> ADP + DTDP | cell | - | - | -
R0330 | DTDP + ATP <=> ADP + DTTP | cell | - | - | -
R0638 | DTTP + G1P => PPi + DTDPGLU | cell | - | - | -
R0639 | DTDPGLU => DTDP4D6DG | cell | - | - | -
R0100 | DTDP4D6DG => GDP4D6DM | cell | - | - | -
R0101 | NADPH + GDP4D6DM => GDPRMN + NADP | cell | - | - | -
R0095 | DTDPGLU <=> DTGAL | cell | - | - | -
R0099 | DTDPGLU + 2 NADP => 2 NADPH + DTGC | cell | - | - | -
DNA | 0.997 dGTP + 0.997 dCTP + 0.621 DTTP + 4.4 ATP + 0.621 dATP => 4.4 ADP + 4.4 PI + DNA | cell | - | - | -
Biomass | 0.2 RNA + 0.5 Protein + 0.03 CAV + 0.025 LPS + 0.3 PHOSPHOLIPID + 0.028 DNA + 2.9 ATP + 0.2266 PEPTIDO => 2.9 ADP + BIOMASS + 2.9 PI | cell | - | - | -
drain_biomass | BIOMASS => | cell | - | - | -
R0644 | UNAGAMUF => OANTIGEN + UDCPP | cell | - | - | -
R0666 | UDCPP => UDCP + PI | cell | - | - | -
R0634 | UDCP + UDPNAG => UNAGA + UMP | cell | - | - | -
R0321 | UMP + ATP <=> UDP + ADP | cell | - | - | -
R0353 | UMP => PI + URI | cell | - | - | -
R0880 | URIxt + Hxt <=> URI | cell | - | - | -
R0637 | UACMAM + UNAGA => UDP + UNAGAMU | cell | - | - | -
R0669 | UDCP + UDPMNLADGMDDADA => UPPMNLADGMDDADA + UMP | cell | - | - | -
R0670 | UPPMNLADGMDDADA + UDPNAG => UDP + UPPMN_GN_LADGMDDADA | cell | - | - | -
R0671 | UPPMN_GN_LADGMDDADA + ATP + NH3 => UPPMN_GN_LADGNMDDADA + ADP + PI | cell | - | - | -
I106 | UPPMN_GN_LADGNMDDADA + 5 GLY => UPPMN_GN_LADGNMD_G_5DADA | cell | - | - | -
R0672 | UPPMN_GN_LADGNMD_G_5DADA => PPEPTIDO + UDCPP | cell | - | - | -
I107 | PPEPTIDO + DALA => DALAxt + PEPTIDO | cell | - | - | -
TRANS_DALAABC | DALAxt + ATP => ADP + PI + DALA | cell | - | - | -
R0192 | DALA + FAD => PYR + NH3 + FADH | cell | - | - | -
R0472 | PYR + ASPSA => DHDP | cell | - | - | -
R0473 | NADPH + DHDP => TDHDP + NADP | cell | - | - | -
R0474 | TDHDP + SUCCOA => SAOPIM + COA | cell | - | - | -
PYR_ldhA | LAC + NAD <=> PYR + NADH | cell | - | - | -
R0425 | 2 PYR => CO2 + ACLAC | cell | - | - | -
R0426 | NADPH + ACLAC <=> DHMVA + NADP | cell | - | - | -
R0427 | DHMVA => OIVAL | cell | - | - | -
R0429 | OIVAL + NADH + NH3 => VAL + NAD | cell | - | - | -
Protein | 0.776364 PHE + 1.36651 LYS + 1.16643 ARG + 1.26003 THR + 0.461356 MET + 0.080219 CYS + 2.23596 ASP + 2.38943 GLU + 40 ATP + 2.23596 ASN + 2.4885 GLY + 2.38943 GLN + 1.1742 SER + 1.8514 VAL + 0.267417 TYR + 2.54256 ALA + 0.002456 TRP + 1.18329 PRO + 0.491274 HIS + 2.0849 LEU + 1.17936 ILE => 40 ADP + Protein + 40 PI | cell | - | - | -
R0454 | OIVAL => S2MDH + CO2 | cell | - | - | -
R0456 | S2MDH + COA => MPPCOA | cell | - | - | -
R0457 | MPPCOA + O2 => a_2MPECOA | cell | - | - | -
R0458 | MPPCOA + FAD <=> a_2MPECOA + FADH2 | cell | - | - | -
R0459 | a_2MPECOA => HIBUTCOA | cell | - | - | -
ADD5 | HIBUTCOA => HIBUT + COA | cell | - | - | -
R0444 | NAD + HIBUT => NADH + METHMASAL | cell | - | - | -
R0463 | NAD + METHMASAL => NADH + METHYLMALONATE | cell | - | - | -
R0144 | NAD + COA + METHMASAL => NADH + CO2 + PPCOA | cell | - | - | -
R0597 | FAD + PPCOA <=> PNCOA + FADH2 | cell | - | - | -
R0138 | HPCOA <=> PNCOA | cell | - | - | -
R0139 | PPCOA + ETFLA <=> PNCOA + RTFLA | cell | - | - | -
R0143 | CO2 + ATP + PPCOA => MOPCOA + ADP + PI | cell | - | - | -
R0142 | PPADY + COA <=> AMP + PPCOA | cell | - | - | -
R0141 | PPADY + COA <=> AMP + PPCOA | cell | - | - | -
R0130 | PPIP + COA <=> PI + PPCOA | cell | - | - | -
ADD4 | OIVAL + NAD + COA => MPPCOA + NADH + CO2 | cell | - | - | -
R0722 | OIVAL + METTHF => AKP + THF | cell | - | - | -
R0723 | NADPH + AKP => PANT + NADP | cell | - | - | -
R0724 | PANT + bALA + ATP => PPi + PNTO + AMP | cell | - | - | -
m17 | PNTO + ATP => a_4PPNTO + ADP | cell | - | - | -
R0725 | a_4PPNTO + CYS + CTP => PPi + a_4PPNCYS + CMP | cell | - | - | -
R0726 | a_4PPNCYS => a_4PPNTE + CO2 | cell | - | - | -
R0727 | a_4PPNTE + ATP <=> PPi + DPCOA | cell | - | - | -
R0728 | DPCOA + ATP => ADP + COA | cell | - | - | -
Cofvit | 0.243 FMN + 0.167 NAD + 0.249 THF + 0.141 FAD + 0.145 COA + 0.149 NADP => CAV | cell | - | - | -
R0400 | MTHF + HCYS <=> MET + THF | cell | - | - | -
R0406 | MET + ATP => PPi + PI + SAM | cell | - | - | -
R0750 | GLU + ATP + THF <=> ADP + PI + THFG | cell | - | - | -
R0942 | GLU + ATP + THFG <=> ADP + PI + THFPG | cell | - | - | -
R0381 | SER + THF <=> METTHF + GLY | cell | - | - | -
TRANS_GLYNa | Naxt + GLYxt <=> Na + GLY | cell | - | - | -
Peptido | 1.157 DGLU + 1.012 UDPNAG + 0.129 LYS + 0.016 THR + 0.018 ASP + 1.01 UDPNAM + 6.788 ATP + 0.025 GLY + PPEPTIDO + 0.055 SER + 1.168 MDAPIM + 1.092 ALA + 2.185 ALAALA + 0.014 LEU => 1.012 UDP + 6.788 ADP + 1.092 DALAxt + 6.788 PI + 1.01 UMP + PEPTIDO | cell | - | - | -
TRANS_DALA | DALAxt + Hxt => DALA | cell | - | - | -
R0624 | 2 DALA + ATP <=> ADP + PI + ALAALA | cell | - | - | -
R0668 | ALAALA + ATP + UDPMNLADGMD => ADP + PI + UDPMNLADGMDDADA | cell | - | - | -
R0623 | DALA <=> ALA | cell | - | - | -
TRANS_ALANa | ALAxt + Naxt <=> ALA + Na | cell | - | - | -
R0664 | ALA + UDPNAM + ATP => ADP + PI + UDPNAMA | cell | - | - | -
R0665 | DGLU + ATP + UDPNAMA => ADP + PI + UDPNAMAG | cell | - | - | -
R0667 | MDAPIM + UDPNAMAG + ATP => ADP + PI + UDPMNLADGMD | cell | - | - | -
R0601 | PYR + CLLT <=> ALA + PPACAL | cell | - | - | -
R0730 | ALA + CHCOA <=> CO2 + COA + AONA | cell | - | - | -
R0731 | SAM + AONA <=> SAMOB + DANNA | cell | - | - | -
R0732 | ATP + CO2 + DANNA <=> ADP + PI + DTB | cell | - | - | -
R0733 | CYS + DTB => ALA + BT | cell | - | - | -
R0136 | ALA + a_3OPPA <=> PYR + bALA | cell | - | - | -
R0431 | OBUT + PYR => ABUT + CO2 | cell | - | - | -
R0432 | ABUT + NADPH <=> DHMP + NADP | cell | - | - | -
R0433 | DHMP => a_3MOP | cell | - | - | -
R0465 | a_3MOP => S2MBDH + CO2 | cell | - | - | -
R0466 | S2MBDH + COA => a_2MBTCOA | cell | - | - | -
R0467 | a_2MBTCOA + O2 => a_2MBECOA | cell | - | - | -
R0469 | a_2MBECOA => a_3H2MBCOA | cell | - | - | -
R0470 | NAD + a_3H2MBCOA <=> a_2MATACOA + NADH | cell | - | - | -
R0471 | a_2MATACOA + COA => ACCOA + PPCOA | cell | - | - | -
R0402 | ACCOA + HSER <=> OAHSER + COA | cell | - | - | -
R0409 | CYS + OAHSER <=> AC + LLCT | cell | - | - | -
GLY_R2 | AC + NADH <=> NAD + ACAL | cell | - | - | -
GLY_R1 | NADH + ACAL <=> NAD + ETH | cell | - | - | -
GLY_qedH | ETH + PQQ => ACAL + PQQH2 | cell | - | - | -
R0949 | ETHAM <=> NH3 + ACAL | cell | - | - | -
R0382 | THR <=> ACAL + GLY | cell | - | - | -
R0102 | NAD + ACAL => AC + NADH | cell | - | - | -
GLY_fad | AC + ATP + COA => PPi + ACCOA + AMP | cell | - | - | -
R0415 | SER + ACCOA <=> ASER + COA | cell | - | - | -
R0424 | ASER + RTHIO + THSUL => AC + OTHIO + SO3 + CYS | cell | - | - | -
TRANS_AC | Hxt + ACxt <=> AC | cell | - | - | -
R0414 | CYS => PYR + NH3 + H2S | cell | - | - | -
R0403 | H2S + OSLHSER <=> SUCC + HCYS | cell | - | - | -
R0401 | MTHPG + HCYS => THPG + MET | cell | - | - | -
R0404 | OSLHSER <=> OBUT + SUCC + NH3 | cell | - | - | -
R0388 | LLCT <=> OBUT + CYS + NH3 | cell | - | - | -
R0357 | CYS + GLU + ATP => GCYS + ADP + PI | cell | - | - | -
R0358 | GCYS + ATP + GLY => ADP + PI + RGT | cell | - | - | -
R0629 | LAMACID + RGT => CYSGLY + GLUAM | cell | - | - | -
R0630 | CYSGLY => CYS + GLY | cell | - | - | -
R0959 | TYR + CYS + ATP + DX5P => PPi + ALA + THZP + CO2 + AMP + a_4HBA | cell | - | - | -
R0678 | AHMPP + THZP => PPi + THMP | cell | - | - | -
R0679 | ADP + THMP <=> ATP + THIAMIN | cell | - | - | -
R0680 | ATP + THMP <=> ADP + THMPP | cell | - | - | -
R0399 | CYS + OSLHSER => SUCC + LLCT | cell | - | - | -
TRANS_SUCC | SUCCxt + Hxt <=> SUCC | cell | - | - | -
R0149 | SUCC + FAD => FADH2 + FUM | cell | - | - | -
TCA_fumC | FUM <=> MAL | cell | - | - | -
PYR_oadA | NAD + MAL => PYR + NADH + CO2 | cell | - | - | -
R0215 | PYR + G3P => CO2 + DX5P | cell | - | - | -
R0697 | a_3A2OPP + DX5P => PI + P5P | cell | - | - | -
R0700 | O2 + P5P => H2O2 + PL5P | cell | - | - | -
R0216 | NADPH + DX5P => MDE4P + NADP | cell | - | - | -
R0217 | CTP + MDE4P => PPi + CDPMDE | cell | - | - | -
R0218 | CDPMDE + ATP => ADP + a_2PCDPMDE | cell | - | - | -
R0219 | a_2PCDPMDE => MDECPP + CMP | cell | - | - | -
R0220 | MDECPP + NADH => NAD + HMB4PP | cell | - | - | -
R0221 | NADH + HMB4PP => IPP + NAD | cell | - | - | -
R0222 | IPP + DMPP => PPi + GPP | cell | - | - | -
R0223 | IPP + GPP => PPi + FPP | cell | - | - | -
m6 | IPP + FPP => PPi + GGPP | cell | - | - | -
m7 | IPP + GGPP => PPPP + PPi | cell | - | - | -
m8 | IPP + PPPP => HPPP + PPi | cell | - | - | -
m9 | IPP + HPPP => PPi + HEPPP | cell | - | - | -
m10 | IPP + HEPPP => OPP + PPi | cell | - | - | -
R0798 | OPP + a_4HBZ => PPi + O4HBZ | cell | - | - | -
R0799 | O4HBZ => CO2 + a_2OPPP | cell | - | - | -
R0800 | NADPH + O2 + a_2OPPP => a_2O6H + NADP | cell | - | - | -
R0801 | SAM + a_2O6H => a_2OPMP + SAH | cell | - | - | -
R0802 | NADPH + a_2OPMP + O2 => a_2OPMB + NADP | cell | - | - | -
R0803 | a_2OPMB + SAM => SAH + a_2OPMMB | cell | - | - | -
R0804 | NADPH + O2 + a_2OPMMB => a_2OMHMB + NADP | cell | - | - | -
R0805 | a_2OMHMB + SAM => Q + SAH | cell | - | - | -
PPP_gcd | Q + GLC => QH2 + G15L | cell | - | - | -
OXY_cyt1 | QH2 + 0.5 O2 => Q + 2 Hxt | cell | - | - | -
TRANS_ADNr | ADNxt + Hxt <=> ADN | cell | - | - | -
R0304 | ADN => AD + RIB | cell | - | - | -
R0263 | AD + PRPP => PPi + AMP | cell | - | - | -
PPP_rbsK | ATP + RIB => R5P + ADP | cell | - | - | -
PPP_xanA | R1P <=> R5P | cell | - | - | -
PPP_tktA1 | R5P + X5P <=> G3P + S7P | cell | - | - | -
PPP_tal | G3P + S7P <=> F6P + E4P | cell | - | - | -
AA_aroFGH | E4P + PEP => PI + a_3DDAH7P | cell | - | - | -
AA_aroB | a_3DDAH7P => DQT + PI | cell | - | - | -
AA_aroD | DQT <=> DHSK | cell | - | - | -
AA_aroE | NADPH + DHSK <=> SME + NADP | cell | - | - | -
AA_aroKL | ATP + SME => SME3P + ADP | cell | - | - | -
AA_aroA | SME3P + PEP <=> PI + a_3PSME | cell | - | - | -
AA_aroC | a_3PSME => PI + CHOR | cell | - | - | -
AA_trpEGD | GLN + CHOR => PYR + GLU + AN | cell | - | - | -
AA_trpGD | PRPP + AN => PPi + NPRAN | cell | - | - | -
AA_trpCF1 | NPRAN => CPAD5P | cell | - | - | -
AA_trpCF2 | CPAD5P => IGP + CO2 | cell | - | - | -
R0570 | IGP => G3P + indol | cell | - | - | -
PPP_tktA2 | X5P + E4P <=> F6P + G3P | cell | - | - | -
R0186 | A3H6P <=> F6P | cell | - | - | -
GLY_pgi3 | bDG6P <=> F6P | cell | - | - | -
GLY_pgi2 | G6P <=> F6P | cell | - | - | -
MANN_R1 | MAN6P <=> F6P | cell | - | - | -
R0084 | F6P + GLN => GA6P + GLU | cell | - | - | -
R0955 | GA6P <=> GA1P | cell | - | - | -
R0085 | GA1P + ACCOA => NAGA1P + COA | cell | - | - | -
R0086 | NAGA1P + UTP => UDPNAG + PPi | cell | - | - | -
R0635 | UDPNAG => UACMAM | cell | - | - | -
R0636 | UACMAM + 2 NAD => UACMAMU + 2 NADH | cell | - | - | -
R0093 | UDPNAG <=> UACMAM | cell | - | - | -
R0646 | UDPNAG + C140ACP <=> UDPG2AA + ACP | cell | - | - | -
R0205 | ACCOA + ACP => ACACP + COA | cell | - | - | -
FAS_B | 2 NADPH + ACACP + MALACP => C040ACP + CO2 + ACP + 2 NADP | cell | - | - | -
R0204 | MALCOA + ACP <=> MALACP + COA | cell | - | - | -
FAS_D | 8 NADPH + ACACP + 4 MALACP => 4 CO2 + C100ACP + 4 ACP + 8 NADP | cell | - | - | -
R0729 | ACP => APACP + a_4PPNTE | cell | - | - | -
Y1 | 0.587 C160ACP + 0.182 C120ACP + 0.018 C140ACP + GL3P + 0.1 C181ACP + 0.067 C100ACP + 0.046 C180ACP => AGL3P + ACP | cell | - | - | -
R1077 | AGL3P + ACOA => COA + PA | cell | - | - | -
R0235 | CTP + PA => PPi + CDPDG | cell | - | - | -
R0241 | CDPDG + PG => CL + CMP | cell | - | - | -
Phospholipid | 0.944 PE + 0.306 PG + 0.074 CL => PHOSPHOLIPID | cell | - | - | -
R0236 | SER + CDPDG <=> PS + CMP | cell | - | - | -
R0237 | PS => CO2 + PE | cell | - | - | -
R0239 | GL3P + CDPDG <=> PGP + CMP | cell | - | - | -
R0240 | PGP => PI + PG | cell | - | - | -
Y2 | 0.587 C160ACP + 0.182 C120ACP + AGL3P + 0.018 C140ACP + 0.1 C181ACP + 0.067 C100ACP + 0.046 C180ACP => PA + ACP | cell | - | - | -
PHD_Synth | C100ACP => PHD + ACP | cell | - | - | -
PHA_Synth | 0.743 PHD + 0.165 PHDD + 0.016 PHTD + 0.069 PHO <=> 0.169 PHA | cell | - | - | -
TRANS_PHA | PHA <=> PHAxt | cell | - | - | -
PHD_BSynth | RHDHACOA <=> PHD + COA | cell | - | - | -
R2009 | C100ACP => C100 + ACP | cell | - | - | -
R0213 | 4 NAD + C100 + ATP + 4 FAD + 5 COA => PPi + 4 FADH2 + 5 ACCOA + 4 NADH + AMP | cell | - | - | -
R0203 | ACCOA + CO2 + ATP => ADP + PI + MALCOA | cell | - | - | -
R0132 | NADPH + OPCOA + O2 <=> MALCOA + NADP | cell | - | - | -
R0585 | ACCOA + GLU => NAGLU + COA | cell | - | - | -
R0586 | NAGLU + ATP => ADP + NAGLUP | cell | - | - | -
R0587 | NADPH + NAGLUP <=> PI + NAGLUS + NADP | cell | - | - | -
R0588 | NAGLUS + GLU <=> NAORN + AKG | cell | - | - | -
R0693 | OHB + GLU <=> PHT + AKG | cell | - | - | -
TCA_icd | ICIT + NADP <=> NADPH + CO2 + AKG | cell | - | - | -
R0599 | TAU + O2 + AKG => SUCC + SO3 + AMACAL + CO2 | cell | - | - | -
R0202 | 3 NADPH + SO3 <=> 4 Hxt + H2S + 3 NADP | cell | - | - | -
R0410 | H2S + OAHSER => AC + HCYS | cell | - | - | -
R0416 | ASER + H2S => AC + CYS | cell | - | - | -
TRANS_Na1 | 2 Hxt + Na => Naxt | cell | - | - | -
TRANS_Na3 | Naxt <=> Na | cell | - | - | -
TRANS_Na2 | 3 Hxt + 2 Na => 2 Naxt | cell | - | - | -
TRANS_PNTO | Naxt + PNTOxt => PNTO + Na | cell | - | - | -
TRANS_MAL | Hxt + MALxt => MAL | cell | - | - | -
R0115 | MAL + FAD => FADH2 + OA | cell | - | - | -
R0109 | OA => PYR + CO2 | cell | - | - | -
TRANS_PYR | PYRxt + Hxt <=> PYR | cell | - | - | -
TCA_accC | PYR + CO2 + ATP => ADP + PI + OA | cell | - | - | -
TCA_gltA | ACCOA + OA => COA + CIT | cell | - | - | -
TCA_acnAB | CIT <=> ICIT | cell | - | - | -
R0124 | ICIT => SUCC + GLX | cell | - | - | -
R0116 | ACCOA + GLX => MAL + COA | cell | - | - | -
R0128 | Q + GLYCOLATE <=> QH2 + GLX | cell | - | - | -
R0123 | 2 GLX => CO2 + H3OP | cell | - | - | -
R0119 | NADH + H3OP => DGLYCERATE + NAD | cell | - | - | -
R0228 | NAD + T3 <=> DGLYCERATE + NADH | cell | - | - | -
R0229 | DGLYCERATE + ATP => ADP + a_3PG | cell | - | - | -
GLY_pgk | ADP + a_13PDG <=> a_3PG + ATP | cell | - | - | -
GLY_pgm | a_3PG <=> a_2PG | cell | - | - | -
GLY_eno | a_2PG <=> PEP | cell | - | - | -
GLY_pykAF | ADP + PEP => PYR + ATP | cell | - | - | -
ED_eda | KDPG <=> PYR + G3P | cell | - | - | -
GLY_fda | FDP <=> DHAP + G3P | cell | - | - | -
R0238 | NADPH + DHAP <=> GL3P + NADP | cell | - | - | -
R0242 | ACOA + GL3P => AGL3P + COA | cell | - | - | -
R0232 | Q + GL3P => DHAP + QH2 | cell | - | - | -
GLY_tpiA | DHAP <=> G3P | cell | - | - | -
GLY_gap | NAD + PI + G3P <=> NADH + a_13PDG | cell | - | - | -
R0709 | IMNASP + DHAP => PI + QA | cell | - | - | -
R0710 | QA + PRPP => PPi + CO2 + NACN | cell | - | - | -
R0689 | DMBZMZ + NACN => PPARDBZ + NAC | cell | - | - | -
R1089 | NAC + NADP => NADPH + HNAC | cell | - | - | -
R1090 | 2 HNAC + O2 => 2 DHPY + 2 CO2 | cell | - | - | -
R1091 | DHPY + O2 => NFM | cell | - | - | -
NNnicD | NFM => MALEM + FORM | cell | - | - | -
TRANS_FORM | FORM => FORMxt | cell | - | - | -
R0118 | NAD + FORM => NADH + CO2 | cell | - | - | -
R0953 | MALEM => NH3 + MALE | cell | - | - | -
R1092 | MALE => FUM | cell | - | - | -
R0593 | ARGSUCC <=> ARG + FUM | cell | - | - | -
R0495 | ARG => CITR + NH3 | cell | - | - | -
R0592 | CITR + ASP + ATP <=> ARGSUCC + PPi + AMP | cell | - | - | -
R0591 | ORN + CAP <=> CITR + PI | cell | - | - | -
R0494 | ARG + SUCCOA => SUCARG + COA | cell | - | - | -
R0493 | SUCARG <=> N2SORN + CO2 + 2 NH3 | cell | - | - | -
TRANS_ORNARGat | ARG + ORNxt <=> ORN + ARGxt | cell | - | - | -
TRANS_ARGABC | ARGxt + ATP => ADP + PI + ARG | cell | - | - | -
R0507 | ARG => CO2 + AGM | cell | - | - | -
R0506 | AGM => Urea + PTRC | cell | - | - | -
R0497 | ORN => NH3 + PRO | cell | - | - | -
R0584 | NADPH + P5C <=> PRO + NADP | cell | - | - | -
R0505 | ORN => CO2 + PTRC | cell | - | - | -
R0711 | NAC + PRPP <=> PPi + NACN | cell | - | - | -
R0712 | ATP + NACN => NAAD + PPi | cell | - | - | -
R0717 | NAAD + GLN + ATP => PPi + NAD + GLU + AMP | cell | - | - | -
R0419 | MCPYR + GLU => CYS + AKG | cell | - | - | -
R0542 | PHE + AKG <=> PHPYR + GLU | cell | - | - | -
R0582 | ATP + GLU => ADP + GLUP | cell | - | - | -
R0583 | NADPH + GLUP => GLUGSAL + PI + NADP | cell | - | - | -
R0489 | GLUGSAL + NAD => NADH + GLU | cell | - | - | -
R0590 | NAORN + GLU => ORN + NAGLU | cell | - | - | -
R0761 | ATP + GLU + TGLU => PPi + GTRNA + AMP | cell | - | - | -
R0762 | NADPH + GTRNA => GSA + TGLU + NADP | cell | - | - | -
R0763 | GSA => ALAV | cell | - | - | -
R0764 | 2 ALAV => PBG | cell | - | - | -
R0765 | 4 PBG => 4 NH3 + HMB | cell | - | - | -
R0766 | HMB => UPRG | cell | - | - | -
R0767 | UPRG + SAM => SAH + PC2 | cell | - | - | -
R0768 | NAD + PC2 => SHCL + NADH | cell | - | - | -
R0769 | SHCL => SHEME | cell | - | - | -
R0776 | SAM + PC2 => PC3A + SAH | cell | - | - | -
R0777 | PC3A + O2 => PC3B | cell | - | - | -
R0778 | PC3B + SAM => PC4 + SAH | cell | - | - | -
R0779 | PC4 + SAM => PC5 + SAH | cell | - | - | -
R0780 | PC5 + SAM => AC + PC6A + SAH | cell | - | - | -
R0781 | NADPH + PC6A => PC6B + NADP | cell | - | - | -
R0782 | PC6B + 2 SAM => PC8X + CO2 + 2 SAH | cell | - | - | -
R0783 | PC8X => HYGBYR | cell | - | - | -
R0784 | 2 GLN + 2 ATP + HYGBYR => 2 ADP + 2 PI + 2 GLU + HYGACDM | cell | - | - | -
R0744 | DHPT + GLU + ATP => ADP + PI + DHF | cell | - | - | -
R0745 | NADPH + DHF => THF + NADP | cell | - | - | -
R0383 | SAP + THF => NH3 + METTHF + DHLIPOYLPROTEIN | cell | - | - | -
R0385 | NAD + DHLIPOYLPROTEIN => LIPOYLPROTEIN + NADH | cell | - | - | -
R0384 | LIPOYLPROTEIN + GLY => SAP + CO2 | cell | - | - | -
R0190 | NADH + CO2 + NH3 + METTHF => NAD + THF + GLY | cell | - | - | -
R0245 | ATP + GLY + PRAM => ADP + PI + GAR | cell | - | - | -
R0246 | FTHF + GAR => FGAR + THF | cell | - | - | -
R0247 | GLN + FGAR + ATP => ADP + PI + FGAM + GLU | cell | - | - | -
R0248 | FGAM + ATP => ADP + PI + AIR | cell | - | - | -
R0675 | NAD + AIR => AHM + 2 FORM + NADH | cell | - | - | -
R0676 | AHM + ATP => ADP + AHMP | cell | - | - | -
R0677 | AHMP + ATP => ADP + AHMPP | cell | - | - | -
R0249 | ATP + CO2 + AIR => ADP + PI + CAIR | cell | - | - | -
R0250 | ASP + ATP + CAIR <=> ADP + PI + SAICAR | cell | - | - | -
R0518 | IMACP + GLU <=> HISOLP + AKG | cell | - | - | -
AA_tyrB | PHPYR + GLU <=> TYR + AKG | cell | - | - | -
R0355 | NADPH + NH3 + AKG <=> GLU + NADP | cell | - | - | -
R0354 | ATP + GLU + NH3 => GLN + ADP + PI | cell | - | - | -
R0622 | GLN => DGLU + NH3 | cell | - | - | -
R0244 | GLN + PRPP => PPi + GLU + PRAM | cell | - | - | -
R0379 | PHP + GLU <=> a_3PSER + AKG | cell | - | - | -
R0151 | GABA + AKG => SUCCSAL + GLU | cell | - | - | -
R0362 | GLU => GABA + CO2 | cell | - | - | -
R0509 | ABUTA + NADP <=> NADPH + GABA | cell | - | - | -
R0394 | ASPSA + GLU => DAMBUT + AKG | cell | - | - | -
R0135 | bALA + AKG <=> GLU + a_3OPPA | cell | - | - | -
R0167 | NAD + COA + a_3OPPA => ACCOA + NADH + CO2 | cell | - | - | -
R0150 | NAD + SUCCSAL => SUCC + NADH | cell | - | - | -
R0380 | a_3PSER => SER + PI | cell | - | - | -
R0417 | SER => AACL | cell | - | - | -
R0571 | SER + indol => TRP | cell | - | - | -
R0550 | TRP => CO2 + TRYP | cell | - | - | -
AA_trpBA | SER + IGP => TRP + G3P | cell | - | - | -
R0386 | SER => PYR + NH3 | cell | - | - | -
R0112 | PYR + NAD + COA => ACCOA + NADH + CO2 | cell | - | - | -
R0114 | PYR + ATP => PI + AMP + PEP | cell | - | - | -
TRANS_FRUPTS | PEP + FRUxt => PYR + F1P | cell | - | - | -
FRUC_fruK | ATP + F1P <=> ADP + FDP | cell | - | - | -
GLY_fbp | FDP => F6P + PI | cell | - | - | -
FRUC_fda | F1P => DHAP + T3 | cell | - | - | -
R0179 | DHAP + E4P => S17BP | cell | - | - | -
R0226 | NAD + GL <=> NADH + T3 | cell | - | - | -
PYR_ppc | CO2 + PEP => PI + OA | cell | - | - | -
R0656 | A5P + PEP => KDOP + PI | cell | - | - | -
R0657 | KDOP => KDO + PI | cell | - | - | -
R0658 | KDO + CTP => CMPKDO + PPi | cell | - | - | -
R0652 | CMPKDO + LIPIV => KDOLIPIV + CMP | cell | - | - | -
R0653 | CMPKDO + KDOLIPIV => K2LIPIV + CMP | cell | - | - | -
R0654 | K2LIPIV + C140ACP => LIPA + ACP | cell | - | - | -
R0660 | C120ACP + K2LIPIV => LIPA + ACP | cell | - | - | -
R0087 | UDPNAG + PEP => PI + UDPNAGEP | cell | - | - | -
R0088 | NADPH + UDPNAGEP => UDPNAM + NADP | cell | - | - | -
R0740 | GLN + CHOR => GLU + ADCHOR | cell | - | - | -
R0741 | ADCHOR => PYR + PABA | cell | - | - | -
R0743 | AHHMP + PABA => DHPT | cell | - | - | -
R0742 | PABA + AHHMD => PPi + DHPT | cell | - | - | -
R0788 | 4 GLN + ADCOBACD + 4 ATP => 4 ADP + ADCOHEX + 4 PI + 4 GLU | cell | - | - | -
R0789 | a_1APP2OL + ADCOHEX => ADCOMN | cell | - | - | -
R0790 | ATP + ADCOMN => ADCOMNP + ADP | cell | - | - | -
R0793 | ADCOMNP + GTP => PPi + ADGCOMN | cell | - | - | -
R0794 | ADGCOMN + aRIBAZOLE => GMP + VB12COZ | cell | - | - | -
R0293 | GMP + PPi <=> PRPP + GN | cell | - | - | -
R0264 | PRPP + GN => GMP + PPi | cell | - | - | -
R0283 | GMP => PI + GSN | cell | - | - | -
R0311 | GSN => GN + RIB | cell | - | - | -
TRANS_GSNr | GSNxt + Hxt <=> GSN | cell | - | - | -
R0273 | GMP + ATP <=> ADP + GDP | cell | - | - | -
R0243 | R5P + ATP <=> PRPP + AMP | cell | - | - | -
R0281 | PPi + AICAR <=> A4IZM + PRPP | cell | - | - | -
R0265 | PRPP + HYXN => IMP + PPi | cell | - | - | -
R0254 | IMP + ASP + GTP => GDP + PI + DCAMP | cell | - | - | -
R0255 | DCAMP => FUM + AMP | cell | - | - | -
R0233 | IMP => PI + INS | cell | - | - | -
TRANS_INSr | Hxt + INSxt <=> INS | cell | - | - | -
R0306 | INS => HYXN + RIB | cell | - | - | -
R0266 | PRPP + XAN => PPi + XMP | cell | - | - | -
R0258 | XMP + ATP + NH3 => GMP + PPi + AMP | cell | - | - | -
R0234 | XMP => PI + XTSINE | cell | - | - | -
R0309 | XTSINE => XAN + RIB | cell | - | - | -
R0512 | PRPP + ATP <=> PRBATP + PPi | cell | - | - | -
R0513 | PRBATP => PPi + PRBAMP | cell | - | - | -
R0514 | PRBAMP => PRFP | cell | - | - | -
R0515 | PRFP => PRLP | cell | - | - | -
R0516 | GLN + PRLP => DIG3P + GLU + AICAR | cell | - | - | -
R0517 | DIG3P => IMACP | cell | - | - | -
R0319 | OROA + PRPP <=> PPi + OMP | cell | - | - | -
R0320 | OMP => UMP + CO2 | cell | - | - | -
R0334 | PRPP + URA => PPi + UMP | cell | - | - | -
R0791 | GTP + ADCOMN => ADCOMNP + GDP | cell | - | - | -
R0792 | ADCOHEX + ATP + D1AP2OP => ADCOMNP + ADP + PI | cell | - | - | -
R0323 | GLN + ATP + UTP => ADP + PI + GLU + CTP | cell | - | - | -
RNA | 0.339 GTP + 1.63 ATP + 0.25 CTP + 0.27 UTP => 1.25 ADP + RNA + 1.25 PI | cell | - | - | -
R0325 | CDP + ATP <=> ADP + CTP | cell | - | - | -
R0341 | CTP => NH3 + UTP | cell | - | - | -
GALC_galU | G1P + UTP <=> PPi + UDPG | cell | - | - | -
GALC_galE | UDPG <=> UDPGAL | cell | - | - | -
R0645 | UDPGAL => UDPGALFUR | cell | - | - | -
R0098 | UDPGAL + 2 NAD <=> 2 NADH + UGAT | cell | - | - | -
PPP_R3 | 2 NAD + UDPG => UDPDGLUC + 2 NADH | cell | - | - | -
R0322 | UDP + ATP <=> ADP + UTP | cell | - | - | -
R0324 | ATP + NH3 + UTP => ADP + PI + CTP | cell | - | - | -
R0356 | GLN + CO2 + 2 ATP => 2 ADP + PI + GLU + CAP | cell | - | - | -
R0189 | CO2 + ATP + NH3 <=> ADP + CAP | cell | - | - | -
R0315 | ASP + CAP => PI + CAASP | cell | - | - | -
R0316 | CAASP <=> DOROA | cell | - | - | -
R0318 | Q + DOROA => OROA + QH2 | cell | - | - | -
OXY_cyt2 | QH2 + 0.5 O2 => Q + 4 Hxt | cell | - | - | -
OXY_atpS | ADP + PI + 4 Hxt <=> ATP | cell | - | - | -
TRANS_LYS | Hxt + LYSxt => LYS | cell | - | - | -
R1093 | LYS + O2 => AVALAM + CO2 | cell | - | - | -
R1094 | AVALAM => NH3 + AVAL | cell | - | - | -
R1106 | DLYS <=> LYS | cell | - | - | -
TRANS_LYSe | LYS + Hxt => LYSxt | cell | - | - | -
TRANS_LYSABC | ATP + LYSxt => ADP + LYS + PI | cell | - | - | -
TRANS_GLU | Hxt + GLUxt => GLU | cell | - | - | -
TRANS_SO4 | Hxt + SO4xt => SO4 | cell | - | - | -
R0199 | GTP + ATP + SO4 => PPi + GDP + PI + APS | cell | - | - | -
R0200 | APS + ATP => ADP + PAPS | cell | - | - | -
R0201 | RTHIO + PAPS => PAP + SO3 + OTHIO | cell | - | - | -
R0332 | NADPH + OTHIO => RTHIO + NADP | cell | - | - | -
R0411 | RTHIO + THSUL + OAHSER => AC + OTHIO + SO3 + HCYS | cell | - | - | -
R0271 | ADP + RTHIO => OTHIO + dADP | cell | - | - | -
R0272 | ATP + dADP <=> ADP + dATP | cell | - | - | -
R0278 | dAMP + ATP <=> ADP + dADP | cell | - | - | -
R0275 | RTHIO + GDP => dGDP + OTHIO | cell | - | - | -
R0276 | dGDP + ATP <=> dGTP + ADP | cell | - | - | -
R0267 | dGTP => DG + PPPI | cell | - | - | -
R0787 | COB1ACDM + ATP <=> ADCOBACD + PPPI | cell | - | - | -
R0261 | dGMP + ATP <=> dGDP + ADP | cell | - | - | -
R0338 | UDP + RTHIO => dUDP + OTHIO | cell | - | - | -
R0337 | dUDP + ATP <=> dUTP + ADP | cell | - | - | -
R0329 | dUTP => PPi + dUMP | cell | - | - | -
R0336 | METTHF + dUMP => DHF + DTMP | cell | - | - | -
R0747 | DHF + NADP <=> NADPH + FOL | cell | - | - | -
R0749 | NADPH + FOL => THF + NADP | cell | - | - | -
R0350 | DTMP => PI + DT | cell | - | - | -
R0326 | RTHIO + CDP => OTHIO + dCDP | cell | - | - | -
R0333 | ATP + dCMP <=> ADP + dCDP | cell | - | - | -
R0327 | dCDP + ATP <=> ADP + dCTP | cell | - | - | -
R0328 | dCTP => dUTP + NH3 | cell | - | - | -
R1080 | PAP => PI + AMP | cell | - | - | -
TRANS_ALA | ALAxt + Hxt => ALA | cell | - | - | -
TRANS_GSN | GSNxt + Hxt => GSN | cell | - | - | -
TRANS_URI | URIxt + Hxt => URI | cell | - | - | -
TRANS_URA | Hxt + URAxt => URA | cell | - | - | -
R0335 | R5P + URA <=> PURI5P | cell | - | - | -
TRANS_PRO | Hxt + PROxt => PRO | cell | - | - | -
TRANS_CIT | CITxt + Hxt <=> CIT | cell | - | - | -
TRANS_ADN | ADNxt + Hxt => ADN | cell | - | - | -
R0305 | ADN => INS + NH3 | cell | - | - | -
TRANS_LEU | LEUxt + Hxt => LEU | cell | - | - | -
R0445 | NAD + LEU <=> a_4MOP + NADH + NH3 | cell | - | - | -
ADD1 | a_4MOP + NAD + COA => NADH + IVCOA + CO2 | cell | - | - | -
TRANS_LAC | LACxt + Hxt <=> LAC | cell | - | - | -
TRANS_PI | PIxt + Hxt <=> PI | cell | - | - | -
TRANS_VAL | Hxt + VALxt => VAL | cell | - | - | -
TRANS_GLUC | Hxt + GLUCxt => GLUC | cell | - | - | -
ED_gnuK | ATP + GLUC => ADP + D6PGC | cell | - | - | -
PPP_gnd | NADP + D6PGC => RL5P + NADPH + CO2 | cell | - | - | -
R0185 | FALD + RL5P => A3H6P | cell | - | - | -
R0655 | RL5P <=> A5P | cell | - | - | -
I116 | RL5P => FORM + DB4P | cell | - | - | -
I108 | A6RP + DB4P => PI + D8RL | cell | - | - | -
R0685 | 2 D8RL => RIBFLAV + A6RP | cell | - | - | -